N-(3-hydroxy-1-(naphthalen-1-yl)-1,8,11-trioxa-5-azatridecan-13-yl)-6-(2-(2-(4,4-difluoro-4,4a-dihydro-5-(thiophen-2-yl)-4-bora-3a,4a-diaza-s-indacene-3-yl)vinyl)phenoxyacetamido)hexanamide
Homo sapiens, Comparative Toxicogenomics Database, MeSH C568515

Interactions in context:
- N-(3-hydroxy-1-(naphthalen-1-yl)-1,8,11-trioxa-5-azatridecan-13-yl)-6-(2-(2-(4,4-difluoro-4,4a-dihydro-5-(thiophen-2-yl)-4-bora-3a,4a-diaza-s-indacene-3-yl)vinyl)phenoxyacetamido)hexanamide inhibits the reaction [CGP 12177 binds to ADRB1 protein] (PMID 21870877)
- N-(3-hydroxy-1-(naphthalen-1-yl)-1,8,11-trioxa-5-azatridecan-13-yl)-6-(2-(2-(4,4-difluoro-4,4a-dihydro-5-(thiophen-2-yl)-4-bora-3a,4a-diaza-s-indacene-3-yl)vinyl)phenoxyacetamido)hexanamide binds to and results in decreased activity of ADRB2 protein (PMID 21870877)
- N-(3-hydroxy-1-(naphthalen-1-yl)-1,8,11-trioxa-5-azatridecan-13-yl)-6-(2-(2-(4,4-difluoro-4,4a-dihydro-5-(thiophen-2-yl)-4-bora-3a,4a-diaza-s-indacene-3-yl)vinyl)phenoxyacetamido)hexanamide inhibits the reaction [CGP 12177 binds to ADRB2 protein] (PMID 21870877)
- N-(3-hydroxy-1-(naphthalen-1-yl)-1,8,11-trioxa-5-azatridecan-13-yl)-6-(2-(2-(4,4-difluoro-4,4a-dihydro-5-(thiophen-2-yl)-4-bora-3a,4a-diaza-s-indacene-3-yl)vinyl)phenoxyacetamido)hexanamide inhibits the reaction [CGP 12177 binds to ADRB3 protein] (PMID 21870877)
